Possible Homo sapiens genes, matched automatically to the figure's text: DGCR8, SCPEP1, DICER1

Caption: Biogenesis of miRNA. miRNAs are processed through the canonical pathway or mirtron pathway into pre-miRNA. After exporting the pre-miRNA from the nucleus to the cytoplasm, miRNA–miRNA* duplexes are formed after cleavage by Dicer. From this duplex, only the guide strand is loaded into the RISC complex, forming miRISC. This complex will cause translational repression or mRNA cleavage. DGCR DiGeorge syndrome critical region, Pre-miRNA Precursor miRNA, Pri-miRNA Primary miRNA, RISC RNA-induced silencing complex
Paper: Recent advances in 2D and 3D in vitro systems using primary hepatocytes, alternative hepatocyte sources and non-parenchymal liver cells and their use in investigating mechanisms of hepatotoxicity, cell signaling and ADME. Patricio Godoy, et al. Arch Toxicol. 2013;87(8):1315-1530. PMC3753504, F30
Pathway figure: Biogenesis of miRNA
